Disease: melanoma skin cancer
Species: Homo sapiens
Database: PhosphoSitePlus disease-associated sites

Proteins with increased modification (19):
- RB1 (RB transcriptional corepressor 1): S807-p increased (phosphorylation increases as goes from melanocytic nevus to metastatic tumor; increased p-Rb correlates with a worse prognosis); S811-p increased (phosphorylation increases as goes from melanocytic nevus to metastatic tumor; increased p-Rb correlates with a worse prognosis); S795-p increased (phosphorylation increases as goes from melanocytic nevus to metastatic tumor; increased p-Rb correlates with a worse prognosis); PMID 15502804
- JUND (JunD proto-oncogene, AP-1 transcription factor subunit): S100-p increased; PMID 17001009
- AKT1 (AKT serine/threonine kinase 1): S473-p increased; T308-p increased; PMID 12499277, 19996208
- BCAR3 (BCAR3 adaptor protein, NSP family member): T130-p increased; PMID 17001009
- RIPOR1 (RHO family interacting cell polarization regulator 1): S453-p increased; PMID 17001009
- JUN (Jun proto-oncogene, AP-1 transcription factor subunit): S73-p increased; PMID 17001009
- H3C1 (H3 clustered histone 1): K79-m3 increased (melanomas wiith metastatic potential); T80-p increased (melanomas wiith metastatic potential); PMID 23227340
- TAF13 (TATA-box binding protein associated factor 13): S33-p increased; PMID 17001009
- CTNNB1 (catenin beta 1): S33-p increased; PMID 17001009
- KARS1 (lysyl-tRNA synthetase 1): S207-p increased; PMID 28394346
- ATM (ATM serine/threonine kinase): S1981-p increased (nuclear S1981 is associated with melanoma progression, strong S1981 was associated with worse overall survival); PMID 26275218
- USP10 (ubiquitin specific peptidase 10): S547-p increased; PMID 17001009
- NFATC4 (nuclear factor of activated T cells 4): S259-p increased; PMID 27893713
- SYNM (synemin): S429-p increased; PMID 17001009
- RPS17 (ribosomal protein S17): S115-p increased; PMID 17001009
- GSK3A (glycogen synthase kinase 3 alpha): S21-p increased; PMID 19996208
- TNS3 (tensin 3): S1441-p increased; PMID 17001009
- IRS2 (insulin receptor substrate 2): S1100-p increased; PMID 17001009
- GSK3B (glycogen synthase kinase 3 beta): S9-p increased; PMID 19996208

Proteins with decreased modification (1):
- STAT1 (signal transducer and activator of transcription 1): Y701-p decreased; PMID 17785551
